2,3-dimethoxy-1,4-naphthoquinone
Homo sapiens, Comparative Toxicogenomics Database, MeSH C063002

2,3-dimethoxy-1,4-naphthoquinone results in increased expression of mRNA:
- ADM, AKAP12, ANXA2, BHLHE40, CCNB2, CDKN3, CKS2, DKK1, FOSL1, GLA, GRB10, GTPBP6, H4C3, HMGA1, HMGN2, HMOX1, IER2, ITGB3BP, KRT19, LGALS1, MAFF, MCM2, MXRA7, NUP107, PPIH, PTTG1, RACGAP1, RBPMS, RFC2, RNASEH2A, SFN, SMC4, SNRPA, SPP1, SQOR, SRSF2, SRSF7, TIMP1, TNFAIP3, TNFAIP8, TRIP13, TUBA1A, TXNRD1, TYMS, UBE2C, ZWINT (PMID 17547211)
- AURKA, BIRC5, BUB1B, CCNA2, CDC20, CDC25B, DUSP13B, H2AX, KIF20B, KIF22, KIF23, KIF2C, MAD2L1, MAPRE2, NCAPG, NEK2, NOLC1, NUSAP1, PAK3, PBK, PLK1, POLE2, RAD51C, RBBP8, RFC4, RUVBL2, SHC1, SPAG5, TPX2, UBE2V2, ZW10 (PMID 19031421)
- AKR1C1, CYP1A1 (PMID 9973208)
- ATF4, DDIT3 (PMID 21703327)

2,3-dimethoxy-1,4-naphthoquinone results in decreased expression of mRNA:
- ACOT2, ACP2, ACSL1, ADH6, AKR1B1, ALDH6A1, ARSL, ASNS, ATP2B1, AZGP1, BCAT1, CALR, CDH2, CFB, CIDEB, CLGN, CLPTM1, CLU, CX3CL1, EPHX1, F10, F5, FURIN, GGCX, GHITM, GPER1, GSN, IFRD1, IGSF1, IL17RB, ITIH3, MGAT2, NUCB2, OS9, PGC, PGF, PSPH, SCD, SERPINA5, SERPINA6, SERPINB1, SERPINC1, SLC1A2, SNHG32, ST6GALNAC4, TMED2, TNFSF10, TSPAN7, TST, VTN (PMID 17547211)
- CETN2, CHPT1, CRYAA, NEDD9, NEK4, RAD23B, RECQL (PMID 19031421)

2,3-dimethoxy-1,4-naphthoquinone results in increased expression of protein:
- ACTB, ANXA1, ANXA2, DSP, GAPDH, HNRNPA2B1, HSPB1, IVL, JUP, KRT6A, PKP1, PPL, S100A10, S100A11, S100A16, SERPINB2, SPRR1A, SPRR1B, SPRR2D (PMID 37788135)
- DDIT3 (PMID 21703327)

2,3-dimethoxy-1,4-naphthoquinone results in increased phosphorylation of protein:
- EIF2AK3, EIF2S1 (PMID 21703327)

Interactions in context:
- NFE2L2 protein results in decreased susceptibility to 2,3-dimethoxy-1,4-naphthoquinone (PMID 20932822)

Effects on cell and tissue processes:
- [PAPA NONOate co-treated with 2,3-dimethoxy-1,4-naphthoquinone] results in increased apoptotic process, in Cells, Cultured, Respiratory System, Epithelial Cells (PMID 17498692)
- 2,3-dimethoxy-1,4-naphthoquinone results in increased cornified envelope assembly, in Foreskin, Keratinocytes, Cells, Cultured (PMID 37788135)
- 2,3-dimethoxy-1,4-naphthoquinone results in decreased plasma membrane organization, in Foreskin, Keratinocytes, Cells, Cultured, Cell Membrane (PMID 37788135)
- 2,3-dimethoxy-1,4-naphthoquinone results in increased positive regulation of cell death, in Jurkat Cells (PMID 29058724)
- ATP7A protein promotes the reaction [2,3-dimethoxy-1,4-naphthoquinone results in increased positive regulation of cell death], in Jurkat Cells (PMID 29058724)
- POR protein promotes the reaction [2,3-dimethoxy-1,4-naphthoquinone results in increased positive regulation of cell death], in Jurkat Cells (PMID 29058724)
- SLC45A4 protein promotes the reaction [2,3-dimethoxy-1,4-naphthoquinone results in increased positive regulation of cell death], in Jurkat Cells (PMID 29058724)
